Crb1 PMID:17234588
GO-CAM causal activity model. Organism: Mus musculus.
Gene products: Crb1

Activities in causal order:
1. activity of Crb1 [PMID 17234588]
   is causally upstream of or within step 2 (photoreceptor cell maintenance) [PMID 17234588]
2. photoreceptor cell maintenance
   part of: retina homeostasis [PMID 17234588]
3. activity of Crb1 [PMID 17234588]
   is causally upstream of or within step 4 (retina layer formation) [PMID 17234588]
4. retina layer formation
   part of: retina morphogenesis in camera-type eye [PMID 17234588]
5. activity of Crb1 [PMID 17234588]
   is causally upstream of, positive effect (+) gene expression [PMID 17234588] (lower levels of pituitary tumor transforming gene 1 (Pttg1) transcripts)
6. activity of Crb1 [PMID 17234588]
   is causally upstream of or within cellular response to light stimulus [PMID 17234588]
Other statements:
- Crb1 (part of subapical complex (located in cell-cell junction)) [PMID 17234588]